ACSM2A (Homo sapiens): relations recorded in Comparative Toxicogenomics Database

ACSM2A is affected by 2,3,7,8-tetrachlorodibenzodioxine [PMID 22298810]; N-Nitrosopyrrolidine [PMID 32234424]; O-methyleugenol [PMID 32234424]; Resveratrol [PMID 23557933]; aflatoxin B1 [PMID 21641981, 22100608]; benzo[a]pyrene [PMID 21839799, 21871943, 26238291, 32234424]; bisphenol A [PMID 30903817, 32145629]; cyclosporin A [PMID 27989131]; dicrotophos [PMID 28302478]; paracetamol [PMID 21420995, 29067470]; perfluorononanoic acid [PMID 32588087]; silicon dioxide [PMID 23806026]; sodium arsenite [PMID 29301061]; tris(2-butoxyethyl) phosphate [PMID 29024780]; urethane [PMID 28818685]; valproic acid [PMID 29501571].